Metabolic pathway showing biosynthesis and fate of tyramine inside a cell
Tyramine and Amyloid Beta 42: A Toxic Synergy. Sudip Dhakal, et al. Biomedicines. 2020 Jun;8(6):145. PMC7345151, F1

Metabolic pathway showing biosynthesis and fate of tyramine inside a cell. PNMT, phenylethanolamine-N-methyl transferase; MAO-A/B, monoamine oxidase A or B (adapted from [] under license agreement CC BY-NC 4.0).
